MNXR106327: Transport of 3Alpha, 7Alpha-Dihydroxy-5Beta-Cholestanate, Active Transport

Reaction: 3alpha,7alpha-dihydroxy-5beta-cholestan-26-oic acid (MNXM1107208) [side 1] + H(+) (MNXM1) [side 2] + ADP (MNXM40333) [side 2] + phosphate (MNXM9) [side 2] = 3alpha,7alpha-dihydroxy-5beta-cholestan-26-oic acid (MNXM1107208) [side 2] + ATP (MNXM3) [side 2] + H2O (WATER) [side 2]
Mass and charge balanced. Transport between compartments.
Compounds:
- 3alpha,7alpha-dihydroxy-5beta-cholestan-26-oic acid (MNXM1107208; chebi:16577), C27H46O4, charge 0, SMILES CC(CCC[C@@H](C)[C@H]1CC[C@H]2[C@@H]3[C@H](O)C[C@@H]4C[C@H](O)CC[C@]4(C)[C@H]3CC[C@]12C)C(=O)O
- H(+) (MNXM1; mnx:PROTON), H, charge 1, SMILES [H+]
- ADP (MNXM40333; chebi:456216), C10H12N5O10P2, charge -3, SMILES NC1=NC=NC2=C1N=CN2[C@@H]1O[C@H](COP(=O)([O-])OP(=O)([O-])[O-])[C@@H](O)[C@H]1O
- phosphate (MNXM9; chebi:43474), HO4P, charge -2, SMILES [H]OP(=O)([O-])[O-]
- ATP (MNXM3; chebi:30616), C10H12N5O13P3, charge -4, SMILES NC1=NC=NC2=C1N=CN2[C@@H]1O[C@H](COP(=O)([O-])OP(=O)([O-])OP(=O)([O-])[O-])[C@@H](O)[C@H]1O
- H2O (WATER; mnx:WATER), H2O, charge 0, SMILES [H]O[H]
EC numbers: 3.A.1.203.1

The same reaction in each source database:
- BiGG DHCHOLESTANATEATP (Transport of 3Alpha, 7Alpha-Dihydroxy-5Beta-Cholestanate, Active Transport): ADP C10H12N5O10P2 [cytosol] + H+ [cytosol] + Phosphate [cytosol] + 3alpha,7alpha-Dihydroxy-5beta-cholestanate [extracellular] = ATP C10H12N5O13P3 [cytosol] + H2O H2O [cytosol] + 3alpha,7alpha-Dihydroxy-5beta-cholestanate [cytosol]
- BiGG r2518 (ATP-binding Cassette (ABC)): ADP C10H12N5O10P2 [cytosol] + H+ [cytosol] + Phosphate [cytosol] + 3alpha,7alpha-Dihydroxy-5beta-cholestanate [peroxisome] = ATP C10H12N5O13P3 [cytosol] + H2O H2O [cytosol] + 3alpha,7alpha-Dihydroxy-5beta-cholestanate [cytosol]
